Alternate Carbon Metabolism in Escherichia coli BL21(DE3)
Subsystem of iEC1356_Bl21DE3, a genome-scale metabolic model of Escherichia coli BL21(DE3). It holds 191 reactions and 164 genes.
The model file names no subsystems; reactions are grouped by the subsystem or pathway that their identifiers have in BiGG, VMH, KEGG or MetaCyc, so a group may be only a fragment of its pathway.

1. N-Acetylneuraminate lyase (ACNML), EC 4.1.3.3
   N-Acetylneuraminate → N-Acetyl-D-mannosamine + Pyruvate  (cytosol)
   Genes: ECD_RS16060

2. N-acetyl-D-mannosamine kinase (AMANK), EC 2.7.1.60
   N-Acetyl-D-mannosamine + ATP → N-Acetyl-D-mannosamine 6-phosphate + ADP + H+  (cytosol)
   Genes: ECD_RS16045

3. N-acetylmannosamine 6-phosphate epimerase (AMANAPEr), EC 5.1.3.9
   N-Acetyl-D-mannosamine 6-phosphate ⇌ N-Acetyl-D-glucosamine 6-phosphate  (cytosol)
   Genes: ECD_RS16050

4. N-acetylglucosamine-6-phosphate deacetylase (AGDC), EC 3.5.1.25
   N-Acetyl-D-glucosamine 6-phosphate + H2O → Acetate + D-Glucosamine 6-phosphate  (cytosol)
   Genes: ECD_RS03245

5. Glucosamine-6-phosphate deaminase (G6PDA), EC 3.5.99.6
   D-Glucosamine 6-phosphate + H2O → D-Fructose 6-phosphate + Ammonium  (cytosol)
   Genes: ECD_RS03250

6. Allulose 6-phosphate epimerase (ALLULPE), EC 5.1.3.-
   Allulose 6-phosphate ⇌ D-Fructose 6-phosphate  (cytosol)
   Genes: ECD_RS20830

7. D-fructose 6-phosphate phosphatase (F6PP)
   D-Fructose 6-phosphate + H2O → D-Fructose + Phosphate  (cytosol)
   Genes: ECD_RS04250

8. Hexokinase (D-fructose:ATP) (HEX7), EC 2.7.1.1, 2.7.1.4
   ATP + D-Fructose → ADP + D-Fructose 6-phosphate + H+  (cytosol)
   Genes: ECD_RS01800

9. Mannitol-1-phosphate 5-dehydrogenase (M1PD), EC 1.1.1.17
   D-Mannitol 1-phosphate + NAD+ ⇌ D-Fructose 6-phosphate + H+ + NADH  (cytosol)
   Genes: ECD_RS18065

10. Mannose-6-phosphate isomerase (MAN6PI), EC 5.3.1.8
   D-Mannose 6-phosphate ⇌ D-Fructose 6-phosphate  (cytosol)
   Genes: ECD_RS08305

11. Sorbitol-6-phosphate dehydrogenase (SBTPD), EC 1.1.1.140
   NAD+ + D-Sorbitol 6-phosphate ⇌ D-Fructose 6-phosphate + H+ + NADH  (cytosol)
   Genes: ECD_RS13340

12. Xylose isomerase (XYLI2), EC 5.3.1.5
   D-Glucose ⇌ D-Fructose  (cytosol)
   Genes: ECD_RS17860

13. 2-dehydro-3-deoxy-6-phosphogalactonate aldolase (DDPGALA), EC 4.1.2.21, 4.1.2.55
   2-Dehydro-3-deoxy-D-galactonate 6-phosphate ⇌ Glyceraldehyde 3-phosphate + Pyruvate  (cytosol)
   Genes: ECD_RS18675

14. Tagatose-bisphosphate aldolase (TGBPA), EC 4.1.2.40
   D-Tagatose 1,6-biphosphate ⇌ Dihydroxyacetone phosphate + Glyceraldehyde 3-phosphate  (cytosol)
   Genes: (ECD_RS15605 and ECD_RS15640) or (ECD_RS10510 and ECD_RS10515)

15. L-fuculose 1-phosphate aldolase (FCLPA), EC 4.1.2.17
   L-Fuculose 1-phosphate ⇌ Dihydroxyacetone phosphate + L-Lactaldehyde  (cytosol)
   Genes: ECD_RS13510 or FucA [ECD_02645]

16. Glycerol-3-phosphate dehydrogenase (NADP) (G3PD2), EC 1.1.1.94
   Glycerol 3-phosphate + NADP+ ⇌ Dihydroxyacetone phosphate + H+ + NADPH  (cytosol)
   Genes: ECD_RS18120

17. Rhamnulose-1-phosphate aldolase (RMPA), EC 4.1.2.19
   L-Rhamnulose 1-phosphate ⇌ Dihydroxyacetone phosphate + L-Lactaldehyde  (cytosol)
   Genes: ECD_RS19850

18. Lactaldehyde dehydrogenase (LCADi), EC 1.2.1.22
   H2O + L-Lactaldehyde + NAD+ → 2 H+ + L-Lactate + NADH  (cytosol)
   Genes: ECD_RS07310

19. Lacaldehyde reductase (S-propane-1,2-diol forming) (LCARS), EC 1.1.1.77
   H+ + L-Lactaldehyde + NADH ⇌ (S)-Propane-1,2-diol + NAD+  (cytosol)
   Genes: ECD_RS13790

20. Methylisocitrate lyase (MCITL2), EC 4.1.3.30
   Methylisocitrate ⇌ Pyruvate + Succinate  (cytosol)
   Genes: ECD_RS01515

21. Propanoyl-CoA: succinate CoA-transferase (PPCSCT), EC 2.8.3.1
   Propanoyl-CoA + Succinate → Propionate (n-C3:0) + Succinyl-CoA  (cytosol)
   Genes: ECD_RS14380

22. Acetate-CoA ligase (ADP-forming) (ACCOAL), EC 6.2.1.13
   ATP + CoA + Propionate (n-C3:0) → ADP + Phosphate + Propanoyl-CoA  (cytosol)
   Genes: ECD_RS20740

23. 2-methylcitrate synthase (MCITS), EC 2.3.3.5
   H2O + Oxaloacetate + Propanoyl-CoA → 2-Methylcitrate + CoA + H+  (cytosol)
   Genes: ECD_RS01520

24. 2-methylcitrate dehydratase (MCITD), EC 4.2.1.79
   2-Methylcitrate → Cis-2-Methylaconitate + H2O  (cytosol)
   Genes: ECD_RS01525

25. 2-methylisocitrate dehydratase (MICITDr_copy1), EC 4.2.1.99
   Cis-2-Methylaconitate + H2O ⇌ Methylisocitrate  (cytosol)
   Genes: ECD_RS00615

26. 2-methylisocitrate dehydratase (MICITDr_copy2), EC 4.2.1.99
   Cis-2-Methylaconitate + H2O → Methylisocitrate  (cytosol)
   Genes: ECD_RS00615

27. Phosphate acetyltransferase (PTA2), EC 2.3.1.8, 2.3.1.222
   Phosphate + Propanoyl-CoA → CoA + Propanoyl phosphate  (cytosol)
   Genes: ECD_RS11525

28. Propionate kinase (PPAKr), EC 2.7.2.15
   ADP + Propanoyl phosphate ⇌ ATP + Propionate (n-C3:0)  (cytosol)
   Genes: ECD_RS15530

29. Methylmalonyl-CoA mutase (MMM)
   Succinyl-CoA → (S)-Methylmalonyl-CoA  (cytosol)
   Genes: ECD_RS14365

30. Methylmalonyl-CoA decarboxylase (MMCD), EC 4.1.1.9, 4.1.1.41
   H+ + (S)-Methylmalonyl-CoA → CO2 + Propanoyl-CoA  (cytosol)
   Genes: ECD_RS14375

31. Methylmalonyl-CoA epimerase (MME), EC 5.1.99.1
   (R)-Methylmalonyl-CoA ⇌ (S)-Methylmalonyl-CoA  (cytosol)

32. Methylmalonyl-CoA mutase (MMM2), EC 5.4.99.2
   Succinyl-CoA → (R)-Methylmalonyl-CoA  (cytosol)
   Genes: ECD_RS14365

33. Arbutin 6-phosphate glucohydrolase (AB6PGH), EC 3.2.1.86
   Arbutin 6-phosphate + H2O → D-Glucose 6-phosphate + Hydroquinone  (cytosol)
   Genes: ECD_RS14290

34. Fructoselysine phosphate deglycase (FRULYSDG)
   Fructoselysine Phosphate + H2O ⇌ D-Glucose 6-phosphate + L-Lysine  (cytosol)
   Genes: frlB [ECD_RS16815]

35. Phosphoglucomutase (PGMT), EC 5.4.2.2, 5.4.2.8, 5.4.2.5
   D-Glucose 1-phosphate ⇌ D-Glucose 6-phosphate  (cytosol)
   Genes: ECD_RS13255 or ECD_RS03310

36. Alpha,alpha-trehalose-phosphate synthase (UDP-forming) (TRE6PS), EC 2.4.1.15
   D-Glucose 6-phosphate + UDPglucose → H+ + Alpha,alpha'-Trehalose 6-phosphate + UDP  (cytosol)
   Genes: ECD_RS09805

37. Trehalose-6-phosphate hydrolase (TRE6PH), EC 3.2.1.93, 3.2.1.122
   H2O + Alpha,alpha'-Trehalose 6-phosphate → D-Glucose 6-phosphate + D-Glucose  (cytosol)
   Genes: ECD_RS21625

38. D-glucose O-acetyltransferase (GLCATr), EC 2.3.1.79
   Acetyl-CoA + D-Glucose ⇌ 6-Acetyl-D-glucose + CoA  (cytosol)
   Genes: ECD_RS02145

39. Trehalose-phosphatase (TRE6PP), EC 3.1.3.12
   H2O + Alpha,alpha'-Trehalose 6-phosphate → Phosphate + Trehalose  (cytosol)
   Genes: ECD_RS09810

40. Alpha,alpha-trehalase (TREH), EC 3.2.1.28
   H2O + Trehalose → 2 D-Glucose  (cytosol)
   Genes: treF [ECD_RS17585]

41. N-acetylmuramate 6-phosphate hydrolase (ACM6PH), EC 4.2.1.126
   N-acetylmuramate 6-phosphate + H2O → N-Acetyl-D-glucosamine 6-phosphate + D-Lactate  (cytosol)
   Genes: ECD_RS12100

42. 3-hydroxycinnamate hydroxylase (3HCINNMH), EC 1.14.13.127
   3-hydroxycinnamic acid + H+ + NADH + O2 → 2,3-dihydroxicinnamic acid + H2O + NAD+  (cytosol)
   Genes: mhpA [ECD_RS01590]

43. 2,3-dihydroxycinnamate 1,2-dioxygenase (DHCINDO), EC 1.13.11.16
   2,3-dihydroxicinnamic acid + O2 → H+ + 2-hydroxy-6-ketononatrienedioate  (cytosol)
   Genes: mhpB [ECD_RS01595]

44. 2-hydroxy-6-ketononotrienedioate hydrolase (HKNTDH), EC 3.7.1.14
   H2O + 2-hydroxy-6-ketononatrienedioate → Fumarate + H+ + 2-Oxopent-4-enoate  (cytosol)
   Genes: ECD_RS01600

45. 2-oxopent-4-enoate hydratase (OP4ENH), EC 4.2.1.80
   H2O + 2-Oxopent-4-enoate → 4-Hydroxy-2-oxopentanoate  (cytosol)
   Genes: ECD_RS01605

46. 4-hydroxy-2-oxopentanoate aldolase (HOPNTAL), EC 4.1.3.39, 4.1.2.n4
   4-Hydroxy-2-oxopentanoate → Acetaldehyde + Pyruvate  (cytosol)
   Genes: ECD_RS01615

47. Aldehyde dehydrogenase (acetaldehyde, NAD) (ALDD2x), EC 1.2.1.3, 1.2.1.5
   Acetaldehyde + H2O + NAD+ → Acetate + 2 H+ + NADH  (cytosol)
   Genes: ECD_RS06835

48. Aldehyde dehydrogenase (acetaldehyde, NADP) (ALDD2y), EC 1.2.1.4, 1.2.1.-, 1.2.1.5
   Acetaldehyde + H2O + NADP+ → Acetate + 2 H+ + NADPH  (cytosol)
   Genes: ECD_RS18000

49. 3-(3-hydroxy-phenyl)propionate hydroxylase (3HPPPNH), EC 1.14.13.127
   3-(3-hydroxy-phenyl)propionate + H+ + NADH + O2 → 3-(2,3-Dihydroxyphenyl)propanoate + H2O + NAD+  (cytosol)
   Genes: mhpA [ECD_RS01590]

50. 2,3-dihydroxypheylpropionate 1,2-dioxygenase (HPPPNDO), EC 1.13.11.16
   3-(2,3-Dihydroxyphenyl)propanoate + O2 → H+ + 2-Hydroxy-6-oxonona-2,4-diene-1,9-dioate  (cytosol)
   Genes: mhpB [ECD_RS01595]

51. 2-hydroxy-6-ketonona-2,4-dienedioic acid hydrolase (HKNDDH), EC 3.7.1.14
   H2O + 2-Hydroxy-6-oxonona-2,4-diene-1,9-dioate → H+ + 2-Oxopent-4-enoate + Succinate  (cytosol)
   Genes: ECD_RS01600

52. Acetyl-CoA:acetoacetyl-CoA transferase (ACACCT), EC 2.8.3.9, 2.8.3.8
   Acetoacetate + Acetyl-CoA → Acetoacetyl-CoA + Acetate  (cytosol)
   Genes: ECD_RS11145 and ECD_RS11150

53. Adenosine hydrolase (ADNUC), EC 3.2.2.8, 3.2.2.7, 3.2.2.1
   Adenosine + H2O → Adenine + D-Ribose  (cytosol)
   Genes: ECD_RS00165

54. Ribokinase (RBK), EC 2.7.1.15
   ATP + D-Ribose → ADP + H+ + Alpha-D-Ribose 5-phosphate  (cytosol)
   Genes: ECD_RS18995

55. Phosphopentomutase (PPM), EC 5.4.2.7, 5.4.2.2
   Alpha-D-Ribose 1-phosphate ⇌ Alpha-D-Ribose 5-phosphate  (cytosol)
   Genes: ECD_RS16865 or ECD_RS22490

56. Ribose 5-phosphate phosphatase (R5PP)
   H2O + Alpha-D-Ribose 5-phosphate → Phosphate + D-Ribose  (cytosol)
   Genes: ECD_RS04250

57. Aldehyde dehydrogenase (butanal, NAD) (ALDD4)
   Butanal + H2O + NAD+ → Butyrate (n-C4:0) + 2 H+ + NADH  (cytosol)

58. Acetyl-CoA:butyrate-CoA transferase (BUTCT), EC 2.8.3.8
   Acetyl-CoA + Butyrate (n-C4:0) → Acetate + Butanoyl-CoA  (cytosol)
   Genes: ECD_RS11145 and ECD_RS11150

59. Arabinose-5-phosphate isomerase (A5PISO), EC 5.3.1.13
   D-Ribulose 5-phosphate ⇌ D-Arabinose 5-phosphate  (cytosol)
   Genes: ECD_RS15945 or ECD_RS13355

60. Alpha-amylase (periplasm) (AAMYLpp)
   1,4-alpha-D-glucan → Maltohexaose  (periplasm)
   Genes: ECD_RS17890

61. Alcohol dehydrogenase (glycerol) (ALCD19), EC 1.1.1.72, 1.1.1.21
   D-Glyceraldehyde + H+ + NADH ⇌ Glycerol + NAD+  (cytosol)
   Genes: ECD_RS01635

62. Glycerol kinase (GLYK), EC 2.7.1.30
   ATP + Glycerol → ADP + Glycerol 3-phosphate + H+  (cytosol)
   Genes: ECD_RS19980

63. Glycerol-3-phosphatase (G3PT), EC 3.1.3.2, 3.1.3.21
   Glycerol 3-phosphate + H2O → Glycerol + Phosphate  (cytosol)
   Genes: ECD_RS04250

64. Glycerol dehydrogenase (GLYCDx), EC 1.1.1.6
   Glycerol + NAD+ → Dihydroxyacetone + H+ + NADH  (cytosol)
   Genes: gldA [ECD_RS20090]

65. Dihydroxyacetone phosphotransferase (DHAPT), EC 2.7.1.121
   Dihydroxyacetone + Phosphoenolpyruvate → Dihydroxyacetone phosphate + Pyruvate  (cytosol)
   Genes: ECD_RS06270 and ECD_RS06265 and ECD_RS06260 and ECD_RS12035 and ECD_RS12040

66. Aldehyde dehydrogenase (phenylacetaldehyde, NAD) (ALDD19xr_copy1), EC 1.2.1.5, 1.2.1.39
   H2O + NAD+ + Phenylacetaldehyde ⇌ 2 H+ + NADH + Phenylacetic acid  (cytosol)
   Genes: ECD_RS07245

67. Aldehyde dehydrogenase (propanal, NADP) (ALDD3y)
   H2O + NADP+ + Propanal → 2 H+ + NADPH + Propionate (n-C3:0)  (cytosol)
   Genes: ECD_RS18000

68. L-arabinose isomerase (ARAI), EC 5.3.1.4, 5.3.1.5
   L-Arabinose ⇌ L-Ribulose  (cytosol)
   Genes: ECD_RS00330

69. L-ribulokinase (L-ribulose) (RBK_L1), EC 2.7.1.16
   ATP + L-Ribulose → ADP + H+ + L-Ribulose 5-phosphate  (cytosol)
   Genes: ECD_RS00335

70. L-ribulose-phosphate 4-epimerase (RBP4E), EC 5.1.3.4
   L-Ribulose 5-phosphate ⇌ D-Xylulose 5-phosphate  (cytosol)
   Genes: araD [ECD_RS21410] or ECD_RS17955 or ECD_RS00325

71. Allose kinase (ALLK), EC 2.7.1.55
   D-Allose + ATP → ADP + D-Allose 6-phosphate + H+  (cytosol)
   Genes: ECD_RS20825

72. Allose 6-phosphate isomerase (ALLPI), EC 5.3.1.6
   D-Allose 6-phosphate ⇌ Allulose 6-phosphate  (cytosol)
   Genes: ECD_RS20855

73. Allantoate amidohydrolase (ALLTAMH), EC 3.5.3.9
   Allantoate + 2 H2O + 2 H+ → CO2 + 2 Ammonium + (-)-Ureidoglycolate  (cytosol)
   Genes: ECD_RS02425

74. Ureidoglycolate dehydrogenase (URDGLYCD), EC 1.1.1.154, 1.1.1.350
   NAD+ + (-)-Ureidoglycolate → H+ + NADH + Oxalureate  (cytosol)
   Genes: ECD_RS02430

75. L-ascorbate 6-phosphate lactonase (ASCBPL), EC 3.1.1.-
   L-ascorbate-6-phosphate + H2O → 3-keto-L-gulonate-6-phosphate + H+  (cytosol)
   Genes: ECD_RS21380

76. 3-keto-L-gulonate 6-phosphate decarboxylase (KG6PDC), EC 4.1.1.85
   3-keto-L-gulonate-6-phosphate + H+ → CO2 + L-Xylulose 5-phosphate  (cytosol)
   Genes: ulaD [ECD_RS21400] or sgbH [ECD_RS17945]

77. L-xylulose 5-phosphate 3-epimerase (X5PL3E), EC 5.-.-.-, 5.1.3.22
   L-Xylulose 5-phosphate → L-Ribulose 5-phosphate  (cytosol)
   Genes: ECD_RS21405

78. Altronate hydrolase (ALTRH), EC 4.2.1.7
   D-Altronate → 2-Dehydro-3-deoxy-D-gluconate + H2O  (cytosol)
   Genes: ECD_RS15420

79. 2-dehydro-3-deoxygluconokinase (DDGLK), EC 2.7.1.45, 2.7.1.178
   2-Dehydro-3-deoxy-D-gluconate + ATP → 2-Dehydro-3-deoxy-D-gluconate 6-phosphate + ADP + H+  (cytosol)
   Genes: ECD_RS17625

80. Cinnamate dioxygenase (CINNDO), EC 1.14.12.19
   Trans-Cinnamate + H+ + NADH + O2 → Cis-3-(3-carboxyethenyl)-3,5-cyclohexadiene-1,2-diol + NAD+  (cytosol)
   Genes: ECD_RS12635 and ECD_RS12640 and ECD_RS12645 and ECD_RS12655

81. 2,3-dihydroxycinnamate dehydrogenase (DHCIND), EC 1.3.1.87
   Cis-3-(3-carboxyethenyl)-3,5-cyclohexadiene-1,2-diol + NAD+ → 2,3-dihydroxicinnamic acid + H+ + NADH  (cytosol)
   Genes: ECD_RS12650

82. 2,5-diketo-D-gluconate reductase (NADH) (DKGLCNR2x)
   2,5-diketo-D-gluconate + H+ + NADH → 5-Dehydro-D-gluconate + NAD+  (cytosol)
   Genes: ECD_RS17790

83. 5-dehydro-D-gluconate reductase (5DGLCNR), EC 1.1.1.69
   5-Dehydro-D-gluconate + H+ + NADPH ⇌ D-Gluconate + NADP+  (cytosol)
   Genes: ECD_RS21755

84. Gluconokinase (GNK), EC 2.7.1.12
   ATP + D-Gluconate → 6-Phospho-D-gluconate + ADP + H+  (cytosol)
   Genes: idnK [ECD_RS21765] or ECD_RS17155

85. L-idonate 5-dehydrogenase (IDOND), EC 1.1.1.264, 1.1.1.366
   5-Dehydro-D-gluconate + H+ + NADH ⇌ L-Idonate + NAD+  (cytosol)
   Genes: ECD_RS21760

86. L-indonate 5-dehydrogenase (NADP) (IDOND2), EC 1.1.1.264
   5-Dehydro-D-gluconate + H+ + NADPH → L-Idonate + NADP+  (cytosol)
   Genes: ECD_RS21760

87. 2,5-diketo-D-gluconate reductase (NADPH) (DKGLCNR2y), EC 1.1.1.215
   2,5-diketo-D-gluconate + H+ + NADPH → 5-Dehydro-D-gluconate + NADP+  (cytosol)
   Genes: ECD_RS17790

88. 2,5-diketo-D-gluconate reductase (DKGLCNR1)
   2,5-diketo-D-gluconate + H+ + NADPH → 2-Dehydro-L-gulonate + NADP+  (cytosol)
   Genes: ECD_RS01065 or ECD_RS15015

89. 2-Dehydro-L-gulonate reductase to gluconate (NADH) (2DGULRGx)
   2-Dehydro-L-gulonate + H+ + NADH → D-Gluconate + NAD+  (cytosol)
   Genes: ECD_RS17790

90. 2-Dehydro-L-gulonate reductase to gluconate (NADPH) (2DGULRGy)
   2-Dehydro-L-gulonate + H+ + NADPH → D-Gluconate + NADP+  (cytosol)
   Genes: ECD_RS17790

91. 2-dehydro-L-gulonate reductase (NADH) (2DGULRx)
   2-Dehydro-L-gulonate + H+ + NADH → L-Idonate + NAD+  (cytosol)
   Genes: ECD_RS17790

92. 2-dehydro-L-gulonate reductase (NADPH) (2DGULRy)
   2-Dehydro-L-gulonate + H+ + NADPH → L-Idonate + NADP+  (cytosol)
   Genes: ECD_RS17790

93. Cytidine hydrolase (CYTDH), EC 3.2.2.3, 3.2.2.8
   Cytidine + H2O → Cytosine + D-Ribose  (cytosol)
   Genes: rihB [ECD_RS10850] or ECD_RS03120 or ECD_RS00165

94. 2,3-diaminopropionate amonnia lyase (DAPAL), EC 4.3.1.15
   2,3-diaminopropionate + H2O → 2 Ammonium + Pyruvate  (cytosol)
   Genes: ECD_RS14135

95. Dihydropteridine reductase (DHPTDNR), EC 1.5.1.34
   6,7-Dihydropteridine + 3 H+ + NADPH → NADP+ + 5,6,7,8-tetrahydropteridine  (cytosol)
   Genes: ECD_RS02730 Closed in the default model.

96. Dihydropteridine reductase (NADH) (DHPTDNRN), EC 1.5.1.34
   6,7-Dihydropteridine + 3 H+ + NADH → NAD+ + 5,6,7,8-tetrahydropteridine  (cytosol)
   Genes: ECD_RS02730 Closed in the default model.

97. Diacetylchitobiose-6-phosphate hydrolase (DC6PH)
   Diacetylchitobiose-6-phosphate + H2O → N-Acetyl-D-glucosamine 6-phosphate + N-Acetyl-D-glucosamine  (cytosol)
   Genes: ECD_RS08935

98. 2,3 dioxo-L-gulonate reductase (DOGULNR), EC 1.1.1.130
   2,3-Dioxo-L-gulonate + H+ + NADH → 3-Dehydro-L-gulonate + NAD+  (cytosol)
   Genes: ECD_RS17915

99. 3-keto-L-gulonate kinase (3KGK), EC 2.7.1.53
   3-Dehydro-L-gulonate + ATP → 3-keto-L-gulonate-6-phosphate + ADP + H+  (cytosol)
   Genes: ECD_RS17940

100. D(-)-tartrate dehydratase (DTARTD), EC 4.2.1.81
   D-tartrate → H2O + Oxaloacetate  (cytosol)
   Genes: ECD_RS21020

101. L-fucose isomerase (FCI), EC 5.3.1.3
   L-Fucose ⇌ L-fuculose  (cytosol)
   Genes: ECD_RS13835

102. L-fuculokinase (FCLK), EC 2.7.1.51
   ATP + L-fuculose → ADP + L-Fuculose 1-phosphate + H+  (cytosol)
   Genes: ECD_RS13840

103. Beta-fructofuranosidase (FFSD), EC 3.2.1.26
   H2O + Sucrose 6-phosphate → D-Fructose + D-Glucose 6-phosphate  (cytosol)

104. Aldose-1-epimerase (GALM2pp), EC 5.1.3.3
   Beta D-Galactose → D-Galactose  (periplasm)
   Genes: GalM [ECD_00709]

105. Galactarate dehydratase (GALCTD), EC 4.2.1.42
   D-Galactarate → 5-Dehydro-4-deoxy-D-glucarate + H2O  (cytosol)
   Genes: ECD_RS15585

106. 5-dehydro-4-deoxyglucarate aldolase (GLCRAL), EC 4.1.2.20
   5-Dehydro-4-deoxy-D-glucarate → 2-Hydroxy-3-oxopropanoate + Pyruvate  (cytosol)
   Genes: ECD_RS15575

107. Hydroxypyruvate isomerase (HPYRI), EC 5.3.1.22
   Hydroxypyruvate ⇌ 2-Hydroxy-3-oxopropanoate  (cytosol)
   Genes: ECD_RS02390

108. Tartronate semialdehyde reductase (TRSARr), EC 1.1.1.60
   2-Hydroxy-3-oxopropanoate + H+ + NADH ⇌ (R)-Glycerate + NAD+  (cytosol)
   Genes: ECD_RS02395 or ECD_RS15570

109. L-galactonate oxidoreductase (GALCTLO), EC 1.1.1.
   L-Galactonate + NAD+ → H+ + NADH + D-Tagaturonate  (cytosol)
   Genes: ECD_RS22350

110. Glucuronate isomerase (D-galacturonate) (GUI2), EC 5.3.1.12
   D-Galacturonate ⇌ D-Tagaturonate  (cytosol)
   Genes: ECD_RS15425

111. Tagaturonate reductase (TAGURr), EC 1.1.1.58
   D-Altronate + NAD+ ⇌ H+ + NADH + D-Tagaturonate  (cytosol)
   Genes: ECD_RS07855

112. Galactonate dehydratase (GALCTND), EC 4.2.1.140, 4.2.1.6
   D-Galactonate → 2-Dehydro-3-deoxy-D-galactonate + H2O  (cytosol)
   Genes: ECD_RS18670

113. 2-dehydro-3-deoxygalactonokinase (DDGALK), EC 2.7.1.58, 2.7.1.178
   2-Dehydro-3-deoxy-D-galactonate + ATP → 2-Dehydro-3-deoxy-D-galactonate 6-phosphate + ADP + H+  (cytosol)
   Genes: ECD_RS18680

114. Glycerol-2-phosphate phosphatase (G2PP), EC 3.1.3.19
   Glycerol 2-phosphate + H2O → Glycerol + Phosphate  (cytosol)
   Genes: ECD_RS12610

115. Glycerol 2-phosphate phosphatase (periplasmic) (G2PPpp), EC 3.1.3.19
   Glycerol 2-phosphate + H2O → Glycerol + Phosphate  (periplasm)
   Genes: ECD_RS20670

116. Fructose-1-phosphate kinase (FRUK), EC 2.7.1.56
   ATP + D-Fructose 1-phosphate → ADP + D-Fructose 1,6-bisphosphate + H+  (cytosol)
   Genes: ECD_RS10880

117. Fructoselysine 3-epimerase (FRULYSE)
   Psicoselysine ⇌ Fructoselysine  (cytosol)
   Genes: ECD_RS16820

118. Fructoselysine Kinase (FRULYSK)
   ATP + Fructoselysine → ADP + Fructoselysine Phosphate + H+  (cytosol)
   Genes: ECD_RS16825

119. A-galactosidase (melibiose) (GALS3), EC 3.2.1.22
   H2O + Melibiose → D-Galactose + D-Glucose  (cytosol)
   Genes: ECD_RS21005

120. Galactokinase (GALKr), EC 2.7.1.6
   ATP + D-Galactose ⇌ ADP + Alpha-D-Galactose 1-phosphate + H+  (cytosol)
   Genes: ECD_RS10280 or Deleted [deleted]

121. Glucuronate isomerase (D-glucuronate) (GUI1), EC 5.3.1.12
   D-Glucuronate ⇌ D-Fructuronate  (cytosol)
   Genes: ECD_RS15425

122. Mannonate oxidoreductase (MANAO), EC 1.1.1.57
   D-Mannonate + NAD+ ⇌ D-Fructuronate + H+ + NADH  (cytosol)
   Genes: ECD_RS22105

123. Acetyl-CoA:hexanoate-CoA transferase (HXCT), EC 2.8.3.8
   Acetyl-CoA + Hexanoate (n-C6:0) → Acetate + Hexanoyl-CoA (n-C6:0CoA)  (cytosol)
   Genes: ECD_RS11145 and ECD_RS11150

124. Hydroxypyruvate reductase (NADH) (HPYRRx), EC 1.1.1.26, 1.1.1.29, 1.1.1.81
   H+ + Hydroxypyruvate + NADH → (R)-Glycerate + NAD+  (cytosol)
   Genes: ECD_RS05490 or ECD_RS17790

125. Hydroxypyruvate reductase (NADPH) (HPYRRy), EC 1.1.1.79, 1.1.1.81
   H+ + Hydroxypyruvate + NADPH → (R)-Glycerate + NADP+  (cytosol)
   Genes: ECD_RS05490 or ECD_RS17790

126. B-galactosidase (LACZpp), EC 3.2.1.23, 3.2.1.108
   H2O + Lactose → D-Galactose + D-Glucose  (periplasm)
   Genes: ECD_RS10690

127. B-galactosidase (LACZ), EC 3.2.1.23, 3.2.1.108
   H2O + Lactose → D-Galactose + D-Glucose  (cytosol)
   Genes: lacZ [ECD_RS01575]

128. Glucarate dehydratase (GLCRD), EC 4.2.1.40
   D-Glucarate → 5-Dehydro-4-deoxy-D-glucarate + H2O  (cytosol)
   Genes: ECD_RS13730 or ECD_RS13725

129. 2-O-alpha-mannosyl-6-phosphate-D-glycerate hydrolase (MANPGH), EC 3.2.1.170
   H2O + 2(alpha-D-Mannosyl-6-phosphate)-D-glycerate → (R)-Glycerate + D-Mannose 6-phosphate  (cytosol)
   Genes: ECD_RS03555

130. Mannose 6-phosphate phosphatase (MN6PP)
   H2O + D-Mannose 6-phosphate → D-Mannose + Phosphate  (cytosol)
   Genes: ECD_RS04250

131. Hexokinase (D-mannose:ATP) (HEX4), EC 2.7.1.1, 2.7.1.7
   ATP + D-Mannose → ADP + H+ + D-Mannose 6-phosphate  (cytosol)

132. Phosphomannomutase (PMANM), EC 5.4.2.8
   D-Mannose 1-phosphate ⇌ D-Mannose 6-phosphate  (cytosol)
   Genes: ECD_RS10295

133. Galactitol-1-phosphate dehydrogenase (GLTPD), EC 1.1.1.251
   Galactitol 1-phosphate + NAD+ ⇌ H+ + NADH + D-Tagatose 6-phosphate  (cytosol)
   Genes: ECD_RS10490

134. Phosphofructokinase (PFK_2), EC 2.7.1.11, 2.7.1.144, 2.7.1.56
   ATP + D-Tagatose 6-phosphate → ADP + H+ + D-Tagatose 1,6-biphosphate  (cytosol)
   Genes: ECD_RS19925

135. Malate decarboxylating oxidoreductase (decarboxylating) (MALDDH), EC 1.1.1.83
   D-Malate + NAD+ → CO2 + NADH + Pyruvate  (cytosol)
   Genes: ECD_RS09295

136. Lyxose isomerase (LYXI), EC 5.3.1.-
   L-Lyxose → L-Xylulose  (cytosol)
   Genes: ECD_RS19855

137. L-xylulokinase (XYLK2), EC 2.7.1.53
   ATP + L-Xylulose → ADP + H+ + L-Xylulose 5-phosphate  (cytosol)
   Genes: ECD_RS00335 or ECD_RS17940

138. D-mannonate hydrolyase (MNNH), EC 4.2.1.8
   D-Mannonate → 2-Dehydro-3-deoxy-D-gluconate + H2O  (cytosol)
   Genes: ECD_RS22100

139. Phosphoglycolate phosphatase (PGLYCP), EC 3.1.3.18
   2-Phosphoglycolate + H2O → Glycolate + Phosphate  (cytosol)
   Genes: ECD_RS16890

140. Glycolate oxidase (GLYCTO2)
   Glycolate + Ubiquinone-8 → Glyoxylate + Ubiquinol-8  (cytosol)
   Genes: ECD_RS14815 and ECD_RS14805 and ECD_RS14810

141. Glycolate oxidase (GLYCTO3)
   Glycolate + Menaquinone 8 → Glyoxylate + Menaquinol 8  (cytosol)
   Genes: ECD_RS14815 and ECD_RS14805 and ECD_RS14810

142. Glycolate oxidase (GLYCTO4)
   2-Demethylmenaquinone 8 + Glycolate → 2-Demethylmenaquinol 8 + Glyoxylate  (cytosol)
   Genes: ECD_RS14815 and ECD_RS14805 and ECD_RS14810

143. 2-Oxobutanoate formate lyase (OBTFL), EC 2.3.1.54
   2-Oxobutanoate + CoA → Formate + Propanoyl-CoA  (cytosol)
   Genes: ((pflA [ECD_RS04815] and ECD_RS04820) and ECD_RS12870) or (pflA [ECD_RS04815] and ECD_RS04820) or (pflA [ECD_RS04815] and ECD_RS15525)

144. Formyl-CoA Transferase (FORCT), EC 2.8.3.16
   Formyl-CoA(4-) + Oxalate ⇌ Formate + Oxalyl-CoA  (cytosol)
   Genes: ECD_RS11840

145. Oxalyl-CoA decarboxylase (OXCDC), EC 4.1.1.8
   H+ + Oxalyl-CoA → CO2 + Formyl-CoA(4-)  (cytosol)
   Genes: ECD_RS11835

146. Phytase (periplasm) (PHYTSpp)
   6 H2O + Myo-Inositol hexakisphosphate → Myo-Inositol + 6 Phosphate  (periplasm)
   Genes: ECD_RS05225

147. Phenylpropanoate Dioxygenase (PPPNDO), EC 1.14.12.19
   H+ + NADH + O2 + Phenylpropanoate → Cis-3-(3-carboxyethyl)-3,5-cyclohexadiene-1,2-diol + NAD+  (cytosol)
   Genes: ECD_RS12635 and ECD_RS12640 and ECD_RS12645 and ECD_RS12655

148. 2,3-dihydroxyphenylpropionate dehydrogenase (DHPPD), EC 1.3.1.87
   Cis-3-(3-carboxyethyl)-3,5-cyclohexadiene-1,2-diol + NAD+ → 3-(2,3-Dihydroxyphenyl)propanoate + H+ + NADH  (cytosol)
   Genes: ECD_RS12650

149. Phosphopentomutase 2 (deoxyribose) (PPM2), EC 5.4.2.7
   2-Deoxy-D-ribose 1-phosphate ⇌ 2-Deoxy-D-ribose 5-phosphate  (cytosol)
   Genes: ECD_RS22490

150. Deoxyribose-phosphate aldolase (DRPA), EC 4.1.2.4
   2-Deoxy-D-ribose 5-phosphate → Acetaldehyde + Glyceraldehyde 3-phosphate  (cytosol)
   Genes: ECD_RS22480

151. Ribose 1-phosphokinase (R1PK)
   ATP + Alpha-D-Ribose 1-phosphate → ADP + H+ + D-Ribose 1,5-bisphosphate  (cytosol)

152. Ribose-1,5-bisphosphokinase (R15BPK), EC 2.7.4.23
   ATP + D-Ribose 1,5-bisphosphate → ADP + 5-Phospho-alpha-D-ribose 1-diphosphate  (cytosol)
   Genes: ECD_RS20875

153. Ribose 5-phosphate phosphatase (R5PPpp)
   H2O + Alpha-D-Ribose 5-phosphate → Phosphate + D-Ribose  (periplasm)
   Genes: ECD_RS20670

154. L-rhamnose isomerase (RMI), EC 5.3.1.14
   L-Rhamnose ⇌ L-Rhamnulose  (cytosol)
   Genes: ECD_RS19855

155. Rhamnulokinase (RMK), EC 2.7.1.5
   ATP + L-Rhamnulose → ADP + H+ + L-Rhamnulose 1-phosphate  (cytosol)
   Genes: ECD_RS19860

156. L(+)-tartrate dehydratase (TARTD), EC 4.2.1.32
   L-tartrate → H2O + Oxaloacetate  (cytosol)
   Genes: ECD_RS15265 and ECD_RS15270

157. Taurine dioxygenase (TAUDO), EC 1.14.11.17
   2-Oxoglutarate + O2 + Taurine → Aminoacetaldehyde + CO2 + H+ + Sulfite + Succinate  (cytosol)
   Genes: ECD_RS01670

158. Alpha,alpha-trehalase (periplasm) (TREHpp), EC 3.2.1.28
   H2O + Trehalose → 2 D-Glucose  (periplasm)
   Genes: treA [ECD_RS06255]

159. UDP-N-acetyl-D-galactosamine pyrophosphohydrolase (periplasm) (UACGALPpp), EC 3.6.1.45
   H2O + UDP-N-acetyl-D-galactosamine → N-Acetyl-D-galactosamine 1-phosphate + 2 H+ + UMP  (periplasm)
   Genes: ushA [ECD_RS02255]

160. N-acetyl-D-galactosamine 1-phosphatase (periplasm) (ACGAL1PPpp), EC 3.1.3.10
   N-Acetyl-D-galactosamine 1-phosphate + H2O → N-Acetyl-D-galactosamine + Phosphate  (periplasm)

161. UDP-N-acetyl-D-glucosamine pyrophosphohydrolase (periplasm) (UACGAMPpp), EC 3.6.1.45
   H2O + UDP-N-acetyl-D-glucosamine → N-Acetyl-D-glucosamine 1-phosphate + 2 H+ + UMP  (periplasm)
   Genes: ushA [ECD_RS02255]

162. N-acetyl-D-glucosamine 1-phosphatase (periplasm) (ACGAM1PPpp), EC 3.1.3.10
   N-Acetyl-D-glucosamine 1-phosphate + H2O → N-Acetyl-D-glucosamine + Phosphate  (periplasm)

163. UDPglucose pyrophosphohydrolase (UDPGPpp), EC 3.6.1.8, 3.6.1.45, 3.6.1.9
   H2O + UDPglucose → D-Glucose 1-phosphate + 2 H+ + UMP  (periplasm)
   Genes: ushA [ECD_RS02255]

164. UDPgalactose pyrophosphohydrolase (UDPGALPpp), EC 3.6.1.45
   H2O + UDPgalactose → Alpha-D-Galactose 1-phosphate + 2 H+ + UMP  (periplasm)
   Genes: ushA [ECD_RS02255]

165. D-galactose 1-phosphatase (GAL1PPpp), EC 3.1.3.94
   Alpha-D-Galactose 1-phosphate + H2O → D-Galactose + Phosphate  (periplasm)
   Genes: ECD_RS05335

166. UDP-D-glucuronate pyrophosphohydrolase (periplasm) (UGLCURPpp)
   H2O + UDP-D-glucuronate → D-Glucuronate 1-phosphate + 2 H+ + UMP  (periplasm)
   Genes: ushA [ECD_RS02255]

167. Glucuronate 1-phosphate phosphatase (periplasm) (GUR1PPpp)
   D-Glucuronate 1-phosphate + H2O → D-Glucuronate + Phosphate  (periplasm)

168. 2-dehydro-D-gluconate reductase (NADH) (2DGLCNRx)
   2-Dehydro-D-gluconate + H+ + NADH → D-Gluconate + NAD+  (cytosol)
   Genes: ECD_RS17790

169. 2-dehydro-D-gluconate reductase (NADPH) (2DGLCNRy), EC 1.1.1.215
   2-Dehydro-D-gluconate + H+ + NADPH → D-Gluconate + NADP+  (cytosol)
   Genes: ECD_RS17790

170. Aldehyde dehydrogenase (phenylacetaldehyde, NAD) (ALDD19xr_copy2), EC 1.2.1.5, 1.2.1.39
   H2O + NAD+ + Phenylacetaldehyde → 2 H+ + NADH + Phenylacetic acid  (cytosol)
   Genes: ECD_RS07245

171. Xylose isomerase (XYLI1), EC 5.3.1.5
   D-Xylose ⇌ D-Xylulose  (cytosol)
   Genes: ECD_RS17860

172. Xylulokinase (XYLK), EC 2.7.1.17
   ATP + D-Xylulose → ADP + H+ + D-Xylulose 5-phosphate  (cytosol)
   Genes: ECD_RS00335 or ECD_RS17855

173. Uridine hydrolase (URIH), EC 3.2.2.3
   H2O + Uridine → D-Ribose + Uracil  (cytosol)
   Genes: rihB [ECD_RS10850] or ECD_RS03120 or ECD_RS00165

174. L-fucose isomerase (ARABDI), EC 5.3.1.3
   D Arabinose ⇌ D-Ribulose  (cytosol)
   Genes: ECD_RS13835

175. Amylomaltase (maltohexaose) (AMALT4), EC 2.4.1.25
   Maltose + Maltohexaose → D-Glucose + Maltoheptaose  (cytosol)
   Genes: ECD_RS17050

176. Maltodextrin phosphorylase (maltoheptaose) (MLTP3), EC 2.4.1.1
   Maltoheptaose + Phosphate ⇌ D-Glucose 1-phosphate + Maltohexaose  (cytosol)
   Genes: ECD_RS17055

177. Maltodextrin phosphorylase (maltopentaose) (MLTP1), EC 2.4.1.1
   Maltopentaose + Phosphate ⇌ D-Glucose 1-phosphate + Maltotetraose  (cytosol)
   Genes: ECD_RS17055

178. Maltodextrin phosphorylase (maltohexaose) (MLTP2), EC 2.4.1.1
   Maltohexaose + Phosphate ⇌ D-Glucose 1-phosphate + Maltopentaose  (cytosol)
   Genes: ECD_RS17055

179. Amylomaltase (maltopentaose) (AMALT3), EC 2.4.1.25
   Maltose + Maltopentaose → D-Glucose + Maltohexaose  (cytosol)
   Genes: ECD_RS17050

180. Maltodextrin glucosidase (maltohexaose) (MLTG4), EC 3.2.1.20
   H2O + Maltohexaose → D-Glucose + Maltopentaose  (cytosol)
   Genes: ECD_RS01840

181. Maltodextrin glucosidase (maltopentaose) (MLTG3), EC 3.2.1.20, 3.2.1.74
   H2O + Maltopentaose → D-Glucose + Maltotetraose  (cytosol)
   Genes: ECD_RS01840

182. Amylomaltase (maltotetraose) (AMALT2), EC 2.4.1.25
   Maltose + Maltotetraose → D-Glucose + Maltopentaose  (cytosol)
   Genes: ECD_RS17050

183. Maltodextrin glucosidase (maltotetraose) (MLTG2)
   H2O + Maltotetraose → D-Glucose + Maltotriose  (cytosol)
   Genes: ECD_RS01840

184. Amylomaltase (maltotriose) (AMALT1), EC 2.4.1.25
   Maltose + Maltotriose → D-Glucose + Maltotetraose  (cytosol)
   Genes: ECD_RS17050

185. Maltodextrin glucosidase (maltotriose) (MLTG1), EC 3.2.1.20
   H2O + Maltotriose → D-Glucose + Maltose  (cytosol)
   Genes: ECD_RS01840

186. Maltose O-acetyltransferase (MALTATr), EC 2.3.1.79
   Acetyl-CoA + Maltose ⇌ Acetyl-maltose + CoA  (cytosol)
   Genes: ECD_RS02145

187. Maltodextrin glucosidase (maltoheptaose) (MLTG5), EC 3.2.1.20
   H2O + Maltoheptaose → D-Glucose + Maltohexaose  (cytosol)
   Genes: ECD_RS01840

188. Gamma-glutamyl-gamma aminobutyric acid dehydrogenase (GGGABADr), EC 1.2.1.-
   Gamma-glutamyl-gamma-butyraldehyde + H2O + NADP+ ⇌ Gamma-glutamyl-gamma aminobutyric acid + 2 H+ + NADPH  (cytosol)
   Genes: ECD_RS06835

189. Gamma-glutamyl-gamma-aminobutyric acid hydrolase (GGGABAH), EC 3.5.1.94
   Gamma-glutamyl-gamma aminobutyric acid + H2O → 4-Aminobutanoate + L-Glutamate  (cytosol)
   Genes: puuD [ECD_RS06825]

190. Gamma glutamyl putrescine synthase (GGPTRCS), EC 6.3.1.11
   ATP + L-Glutamate + Putrescine → ADP + Gamma-glutamyl-putrescine + H+ + Phosphate  (cytosol)
   Genes: ECD_RS06820

191. Gamma glutamyl putrescine oxidase (GGPTRCO)
   Gamma-glutamyl-putrescine + H2O + O2 → Gamma-glutamyl-gamma-butyraldehyde + Hydrogen peroxide + Ammonium  (cytosol)
   Genes: ECD_RS06840

Genes: ECD_RS17790, ECD_RS16060, ECD_RS14290, ECD_RS12100, mhpA, ECD_RS17940, ECD_RS11145, ECD_RS11150, ECD_RS00165, ECD_RS21755, ECD_RS03245, ECD_RS15945, ECD_RS13355, ECD_RS17050, ECD_RS16050, ECD_RS16045, ECD_RS17890, ECD_RS01635, ECD_RS07245, ECD_RS06835, ECD_RS18000, ECD_RS00330, ECD_RS20825, ECD_RS20855, ECD_RS02425, ECD_RS20830, ECD_RS20740, ECD_RS21380, ECD_RS15420, ECD_RS12635, ECD_RS12640, ECD_RS12645, ECD_RS12655, ECD_RS01065, ECD_RS15015, rihB, ECD_RS03120, ECD_RS12650, mhpB, ECD_RS14135, ECD_RS02730, ECD_RS08935, ECD_RS18680, ECD_RS17625, ECD_RS18675, ECD_RS17915, ECD_RS22480, ECD_RS21020, ECD_RS06270, ECD_RS06265, ECD_RS06260, ECD_RS12035, ECD_RS12040, ECD_RS13840, ECD_RS13510, FucA, ECD_RS04250, ECD_RS13835, GalM, ECD_RS15585, ECD_RS18120, ECD_RS22350, ECD_RS18670, ECD_RS11840, ECD_RS05335, ECD_RS12610, ECD_RS20670, ECD_RS10880, frlB, ECD_RS16820, ECD_RS16825, ECD_RS03250, ECD_RS10280, Deleted, ECD_RS21005, ECD_RS14815, ECD_RS14805, ECD_RS14810, ECD_RS19980, gldA, idnK, ECD_RS17155, ECD_RS15425, ECD_RS01800, ECD_RS01600, ECD_RS05490, puuD, ECD_RS06840, ECD_RS10690, ECD_RS07310, ECD_RS01615, ECD_RS02390, ECD_RS06820, ECD_RS02145, ulaD, sgbH, ECD_RS21760, lacZ, ECD_RS13790, ECD_RS15575, ECD_RS13730, ECD_RS13725, ECD_RS18065, ECD_RS03555, ECD_RS10490, ECD_RS09295, ECD_RS08305, ECD_RS22105, ECD_RS01525, ECD_RS01515, ECD_RS01520, ECD_RS19855, ECD_RS00615, ECD_RS17055, ECD_RS01840, ECD_RS14375, ECD_RS14365, ECD_RS22100, ECD_RS19925, ECD_RS16890, pflA, ECD_RS04820, ECD_RS12870, ECD_RS15525, ECD_RS13255, ECD_RS03310, ECD_RS01605, ECD_RS11835, ECD_RS15530, ECD_RS05225, ECD_RS10295, ECD_RS14380, ECD_RS16865, ECD_RS22490, ECD_RS19860, ECD_RS11525, ECD_RS20875, ECD_RS18995, ECD_RS00335, araD, ECD_RS17955, ECD_RS00325, ECD_RS19850, ECD_RS21625, ECD_RS15605, ECD_RS15640, ECD_RS10510, ECD_RS10515, ECD_RS07855, ECD_RS15265, ECD_RS15270, ECD_RS01670, ECD_RS09810, ECD_RS09805, treF, treA, ECD_RS02430, ECD_RS02395, ECD_RS15570, ushA, ECD_RS13340, ECD_RS17860, ECD_RS17855, ECD_RS21405